MNXR170889: reaction in the MetaNetX namespace

Reaction: GTP (MNXM1103553) + H(+) (MNXM1) + glycolate (MNXM222) = N(2)-(1-hydroxy-2-oxoethyl)-GTP (MNXM746497) + H2O (WATER)
Mass and charge balanced.
Compounds:
- GTP (MNXM1103553; chebi:37565), C10H12N5O14P3, charge -4, SMILES NC1=NC2=C(N=CN2[C@@H]2O[C@H](COP(=O)([O-])OP(=O)([O-])OP(=O)([O-])[O-])[C@@H](O)[C@H]2O)C(=O)N1
- H(+) (MNXM1; mnx:PROTON), H, charge 1, SMILES [H+]
- glycolate (MNXM222; chebi:29805), C2H3O3, charge -1, SMILES O=C([O-])CO
- N(2)-(1-hydroxy-2-oxoethyl)-GTP (MNXM746497; chebi:141571), C12H14N5O16P3, charge -4, SMILES O=CC(O)NC1=NC2=C(N=CN2[C@@H]2O[C@H](COP(=O)([O-])OP(=O)([O-])OP(=O)([O-])[O-])[C@@H](O)[C@H]2O)C(=O)N1
- H2O (WATER; mnx:WATER), H2O, charge 0, SMILES [H]O[H]

The same reaction in each source database:
- Rhea 57252: N(2)-(1-hydroxy-2-oxoethyl)-GTP + H2O = glycolate + GTP + H(+)
